CD81 mutation
KEGG variant 975v1, Homo sapiens
Type: Loss of function
Gene: CD81  CD81 molecule

Variations:
- mutations; OmimVar: 186845

Networks:
- TCR/BCR signaling (nt06537)

Diseases:
- Common variable immunodeficiency (H00088)

References:
- van Zelm MC et al. CD81 gene defect in humans disrupts CD19 complex formation and leads to antibody deficiency. J Clin Invest 120:1265-74 (2010) PMID:20237408
